ARRDC3 (arrestin domain containing 3)
Signalling relations curated in SPIKE. Organism: Homo sapiens.

- Upstream: MYC inhibits (-) ARRDC3 by transcription regulation. MYC putative target genes [Zeller 2006, PMID 17093053]